# 2'-Hydroxy-MDCA
KEGG compound C18088

Properties:
- Formula: C9H7O3R

Comment:
- Generic compound
- R = CO2H or CO-SCoA

Cross-references:
- PubChem: 96024305
- ChEBI: 81492
